Pathway: L-serine biosynthesis
Organism: Phocaeicola vulgatus (strain ATCC 8482 / DSM 1447 / JCM 5826 / CCUG 4940 / NBRC 14291 / NCTC 11154) (Bacteroides vulgatus)

Class: Amino-acid biosynthesis

Sub-pathway: L-serine from 3-phospho-D-glycerate
Step 2 of 3: Phosphoserine aminotransferase, gene serC (BVU_3241), UniProt A6L5A6, EC 2.6.1.52
  O-phospho-L-serine + 2-oxoglutarate = 3-phosphooxypyruvate + L-glutamate [RHEA:14329]
  4-(phosphooxy)-L-threonine + 2-oxoglutarate = (R)-3-hydroxy-2-oxo-4-phosphooxybutanoate + L-glutamate [RHEA:16573]
  Cofactors: pyridoxal 5'-phosphate
  Location: Cytoplasm
  Evidence for the pathway: by sequence model
